MNXR172384: aclacinomycin-T 2-deoxy-L-fucose transferase

Reaction: Rhodosaminyl-aklavinone (MNXM1099865) + dTDP-beta-L-daunosamine (MNXM7336) = Daunosaminyl-rhodosaminyl-aklavinone (MNXM1099866) + dTDP (MNXM152)
Not balanced or not checked.
Compounds:
- Rhodosaminyl-aklavinone (MNXM1099865; sabiorkM:30398)
- dTDP-beta-L-daunosamine (MNXM7336; chebi:85417), C16H26N3O13P2, charge -1, SMILES CC1=CN([C@H]2C[C@H](O)[C@@H](COP(=O)([O-])OP(=O)([O-])O[C@@H]3C[C@H]([NH3+])[C@H](O)[C@H](C)O3)O2)C(=O)NC1=O
- Daunosaminyl-rhodosaminyl-aklavinone (MNXM1099866; sabiorkM:30399)
- dTDP (MNXM152; chebi:58369), C10H13N2O11P2, charge -3, SMILES CC1=CN([C@H]2C[C@H](O)[C@@H](COP(=O)([O-])OP(=O)([O-])[O-])O2)C(=O)NC1=O
EC numbers: 2.4.1.327 (aclacinomycin-T 2-deoxy-L-fucose transferase)

The same reaction in each source database:
- SABIO-RK 14529: dTDP-beta-L-daunosamine + Rhodosaminyl-aklavinone = dTDP + Daunosaminyl-rhodosaminyl-aklavinone
